trans-2-Hydroxycinnamate (cpd01224) in ModelSEED biochemistry

formula C9H7O3, charge -1, mass 163.0; SMILES O=C([O-])/C=C/c1ccccc1O; InChIKey PMOWTIHVNWZYFI-AATRIKPKSA-M

Synonyms: (2E)-3-(2-hydroxyphenyl)acrylate; (2E)-3-(2-hydroxyphenyl)prop-2-enoate; 2-Coumarate; 2-Coumaric acid; 2-Hydroxycinnamate; 2-coumarate; 2-hydroxycinnamate; 3-(2-hydroxyphenyl)acrylate

KEGG C01772; MetaCyc 2-COUMARATE; ChEBI 12875

Formed in:
- NADPH + O2 + H+ + (E)-Cinnamate => H2O + NADP + trans-2-Hydroxycinnamate (rxn01612, EC 1.14.13.14)
- NADPH + O2 + (E)-Cinnamate => NADP + trans-2-Hydroxycinnamate (rxn31092)
Consumed in:
- NADH + H+ + trans-2-Hydroxycinnamate => NAD + Melilotate (rxn02633, EC 1.3.1.11)
- UDP-glucose + trans-2-Hydroxycinnamate => UDP + H+ + beta-D-Glucosyl-2-coumarate (rxn02634, EC 2.4.1.114)
- trans-2-Hydroxycinnamate + UDP-GLUCOSE => UDP + H+ + beta-D-Glucosyl-2-coumarate (rxn17499, EC 2.4.1.114)